Organism: Homo sapiens
Source: DisGeNet, disease

Members (239):
A2M, ABCB1, ABCB4, ACACA, ACE, ACLY, ACO2, ACOX1, ACSL4, ACTB, ADAMTS1, ADD1, AFP, AKR1B10, AKR1C2, ANXA4, APC, APCS, APEX1, APOA1, AR, ARID1A, ARID1B, ARID2, ATG7, ATM, ATP5PD, AXIN1, AXIN2, BCL2L1, BID, BIRC5, BRAF, BTG2, C9, CA2, CASP8, CBR1, CCL3, CCN1, CCNA1, CCND1, CCNE1, CCR1, CD274, CD276, CDH13, CDK14, CDK4, CDKN1B
CDKN2A, CDKN3, CEBPA, CEBPB, CEBPD, COMT, COPS5, CP, CRP, CTNNB1, CTSD, CXCL12, CXCL8, CYLD, CYP17A1, CYP1A1, CYP2E1, DEPDC5, DPYD, E2F1, EAF2, EGF, EGFR, EIF3H, ENO1, EPHX1, EPO, ERP29, ESR1, ETFA, F2, FABP5, FASN, FATE1, FBP1, FDFT1, FGF19, FGF3, FGF4, FOS, FOXM1, FST, GAPDH, GDF15, GDF2, GJB1, GLI1, GLUL, GNMT, GPC3
GSTM1, GSTP1, HERC5, HGF, HGFAC, HHIP, HMGB2, HMGCR, HNF1A, HPSE, HRAS, HSD3B2, HSPA5, HSPA9, HSPB1, HTATIP2, IDH1, IFNA13, IGBP1, IGF1R, IGF2, IGF2R, IL6, IQGAP1, IQGAP2, IRF2, IRS1, IRS2, ISG15, ITIH3, JDP2, JUN, KMT2A, KMT2B, KMT2C, KRAS, LETM1, MAT1A, MBTPS1, MBTPS2, ME1, MECP2, MED1, MET, MICA, MLXIPL, MMP2, MMP9, MPO, MT1A
MT2A, MTOR, MTUS1, MVK, MYC, NFE2L2, NFKBIA, NME1, NR0B2, NR1H2, NR1H4, PARK7, PCK1, PDGFB, PDGFRL, PDIA3, PDK4, PGD, PGK1, PHB1, PIK3CA, PKM, PKP1, PNPT1, PPARG, PPP1R1A, PRDX1, PRDX2, PRDX6, PTEN, PTGS2, PTK2, PYCARD, PYGL, RAC1, RARA, RB1, RPS6, RPS6KA3, RRM1, RRM2, RTP3, RUNX3, SCAP, SCD, SERPINA1, SERPINA4, SFN, SHH, SKP2
SLC2A1, SLC2A2, SLC5A5, SLIT2, SOCS3, SOD2, SPRTN, SREBF1, SREBF2, STAT1, STAT4, TAGLN2, TALDO1, TATDN1, TERT, TFPI2, TGFA, TGFB1, TH, THEM4, TLR4, TMEM70, TNF, TNFSF10, TP53, TRIM24, TSC1, TST, TYMS, UBD, UBE2E2, UCHL1, UMPS, USP2, VASN, VCAM1, YTHDF2, ZDHHC2, ZNF23

Category: Liver carcinoma